AminoDHQ
KEGG compound C12109
Also called: 5-Deoxy-5-amino-3-dehydroquinic acid

Properties
  Formula: C7H11NO5
  Exact mass: 189.0637
  Mol weight: 189.17

Reactions
  AminoDAHP <=> AminoDHQ + Orthophosphate (R06592)
  AminoDHQ <=> 5-Amino-5-deoxy-3-dehydroshikimate + H2O (R06593)

Pathways
  Biosynthesis of ansamycins (map01051)
  Biosynthesis of secondary metabolites (map01110)

Cross-references
  PubChem: 14256
  ChEBI: 29513
  NIKKAJI: J788.085E
